Smith2013 - Regulation of Insulin Signalling by Oxidative Stress (BioModels BIOMD0000000474) (part 7 of 8)

Organism: Rattus
Publication: PMID 23705851
Annotated as: GO:1900407, GO:0008286, DOID:9351

Smith2013 - Regulation of Insulin Signalling by Oxidative Stress
The model describes insulin signalling (in rodent adipocytes), which includes in addition to the core pathway, the transcriptional feedback through the Forkhead box type O (FOXO) transcription factor and interaction with oxidative stress.
This model is described in the article:
Computational modelling of the regulation of Insulin signalling by oxidative stress.
Smith GR, Shanley DP.
BMC Syst Biol. 2013 May 24;7:41.
Abstract:
BACKGROUND: Existing models of insulin signalling focus on short term dynamics, rather than the longer term dynamics necessary to understand many physiologically relevant behaviours. We have developed a model of insulin signalling in rodent adipocytes that includes both transcriptional feedback through the Forkhead box type O (FOXO) transcription factor, and interaction with oxidative stress, in addition to the core pathway. In the model Reactive Oxygen Species are both generated endogenously and can be applied externally. They regulate signalling though inhibition of phosphatases and induction of the activity of Stress Activated Protein Kinases, which themselves modulate feedbacks to insulin signalling and FOXO.
RESULTS: Insulin and oxidative stress combined produce a lower degree of activation of insulin signalling than insulin alone. Fasting (nutrient withdrawal) and weak oxidative stress upregulate antioxidant defences while stronger oxidative stress leads to a short term activation of insulin signalling but if prolonged can have other effects including degradation of the insulin receptor substrate (IRS1) and FOXO. At high insulin the protective effect of moderate oxidative stress may disappear.
CONCLUSION: Our model is consistent with a wide range of experimental data, some of which is difficult to explain. Oxidative stress can have effects that are both up- and down-regulatory on insulin signalling. Our model therefore shows the complexity of the interaction between the two pathways and highlights the need for such integrated computational models to give insight into the dysregulation of insulin signalling along with more data at the individual level.A complete SBML model file can be downloaded from BIOMODELS (https://www.ebi.ac.uk/biomodels-main) with unique identifier MODEL1212210000.Other files and scripts are available as additional files with this journal article and can be downloaded from https://github.com/graham1034/Smith2012_insulin_signalling.

- function_68(ktr, nucleus, nucleus_Foxo1_Pa0_Pd0_Pe0_pUb1) = nucleus_Foxo1_Pa0_Pd0_Pe0_pUb1 * nucleus * ktr
- function_69(dnabound, dnabound_Foxo1_Pa0_Pd0_Pe0_pUb1, ktr) = dnabound_Foxo1_Pa0_Pd0_Pe0_pUb1 * dnabound * ktr
- function_70(cytoplasm, cytoplasm_Foxo1_Pa0_Pd0_Pe1_pUb0, ktr) = cytoplasm_Foxo1_Pa0_Pd0_Pe1_pUb0 * cytoplasm * ktr
- function_71(ktr, nucleus, nucleus_Foxo1_Pa0_Pd0_Pe1_pUb0) = nucleus_Foxo1_Pa0_Pd0_Pe1_pUb0 * nucleus * ktr
- function_72(ktr, nucleus, nucleus_Foxo1_Pa0_Pd0_Pe1_pUb0) = nucleus_Foxo1_Pa0_Pd0_Pe1_pUb0 * nucleus * ktr
- function_73(dnabound, dnabound_Foxo1_Pa0_Pd0_Pe1_pUb0, ktr) = dnabound_Foxo1_Pa0_Pd0_Pe1_pUb0 * dnabound * ktr
- function_74(cytoplasm, cytoplasm_Foxo1_Pa0_Pd0_Pe1_pUb1, ktr) = cytoplasm_Foxo1_Pa0_Pd0_Pe1_pUb1 * cytoplasm * ktr
- function_75(ktr, nucleus, nucleus_Foxo1_Pa0_Pd0_Pe1_pUb1) = nucleus_Foxo1_Pa0_Pd0_Pe1_pUb1 * nucleus * ktr
- function_76(ktr, nucleus, nucleus_Foxo1_Pa0_Pd0_Pe1_pUb1) = nucleus_Foxo1_Pa0_Pd0_Pe1_pUb1 * nucleus * ktr
- function_77(dnabound, dnabound_Foxo1_Pa0_Pd0_Pe1_pUb1, ktr) = dnabound_Foxo1_Pa0_Pd0_Pe1_pUb1 * dnabound * ktr
- function_78(cytoplasm, cytoplasm_Foxo1_Pa0_Pd1_Pe0_pUb0, ktr) = cytoplasm_Foxo1_Pa0_Pd1_Pe0_pUb0 * cytoplasm * ktr
- function_79(ktr, nucleus, nucleus_Foxo1_Pa0_Pd1_Pe0_pUb0) = nucleus_Foxo1_Pa0_Pd1_Pe0_pUb0 * nucleus * ktr
- function_80(ktr, nucleus, nucleus_Foxo1_Pa0_Pd1_Pe0_pUb0) = nucleus_Foxo1_Pa0_Pd1_Pe0_pUb0 * nucleus * ktr
- function_81(dnabound, dnabound_Foxo1_Pa0_Pd1_Pe0_pUb0, ktr) = dnabound_Foxo1_Pa0_Pd1_Pe0_pUb0 * dnabound * ktr
- function_82(cytoplasm, cytoplasm_Foxo1_Pa0_Pd1_Pe0_pUb1, ktr) = cytoplasm_Foxo1_Pa0_Pd1_Pe0_pUb1 * cytoplasm * ktr
- function_83(ktr, nucleus, nucleus_Foxo1_Pa0_Pd1_Pe0_pUb1) = nucleus_Foxo1_Pa0_Pd1_Pe0_pUb1 * nucleus * ktr
- function_84(ktr, nucleus, nucleus_Foxo1_Pa0_Pd1_Pe0_pUb1) = nucleus_Foxo1_Pa0_Pd1_Pe0_pUb1 * nucleus * ktr
- function_85(dnabound, dnabound_Foxo1_Pa0_Pd1_Pe0_pUb1, ktr) = dnabound_Foxo1_Pa0_Pd1_Pe0_pUb1 * dnabound * ktr
- function_86(cytoplasm, cytoplasm_Foxo1_Pa0_Pd1_Pe1_pUb0, ktr) = cytoplasm_Foxo1_Pa0_Pd1_Pe1_pUb0 * cytoplasm * ktr
- function_87(ktr, nucleus, nucleus_Foxo1_Pa0_Pd1_Pe1_pUb0) = nucleus_Foxo1_Pa0_Pd1_Pe1_pUb0 * nucleus * ktr
- function_88(ktr, nucleus, nucleus_Foxo1_Pa0_Pd1_Pe1_pUb0) = nucleus_Foxo1_Pa0_Pd1_Pe1_pUb0 * nucleus * ktr
- function_89(dnabound, dnabound_Foxo1_Pa0_Pd1_Pe1_pUb0, ktr) = dnabound_Foxo1_Pa0_Pd1_Pe1_pUb0 * dnabound * ktr
- function_90(cytoplasm, cytoplasm_Foxo1_Pa0_Pd1_Pe1_pUb1, ktr) = cytoplasm_Foxo1_Pa0_Pd1_Pe1_pUb1 * cytoplasm * ktr
- function_91(ktr, nucleus, nucleus_Foxo1_Pa0_Pd1_Pe1_pUb1) = nucleus_Foxo1_Pa0_Pd1_Pe1_pUb1 * nucleus * ktr
- function_92(ktr, nucleus, nucleus_Foxo1_Pa0_Pd1_Pe1_pUb1) = nucleus_Foxo1_Pa0_Pd1_Pe1_pUb1 * nucleus * ktr
- function_93(dnabound, dnabound_Foxo1_Pa0_Pd1_Pe1_pUb1, ktr) = dnabound_Foxo1_Pa0_Pd1_Pe1_pUb1 * dnabound * ktr
- function_94(cytoplasm, cytoplasm_Foxo1_Pa1_Pd0_Pe0_pUb0, ktr) = cytoplasm_Foxo1_Pa1_Pd0_Pe0_pUb0 * cytoplasm * ktr
- function_95(ktr, nucleus, nucleus_Foxo1_Pa1_Pd0_Pe0_pUb0) = nucleus_Foxo1_Pa1_Pd0_Pe0_pUb0 * nucleus * ktr
- function_96(ktr, nucleus, nucleus_Foxo1_Pa1_Pd0_Pe0_pUb0) = nucleus_Foxo1_Pa1_Pd0_Pe0_pUb0 * nucleus * ktr
- function_97(dnabound, dnabound_Foxo1_Pa1_Pd0_Pe0_pUb0, ktr) = dnabound_Foxo1_Pa1_Pd0_Pe0_pUb0 * dnabound * ktr
- function_98(cytoplasm, cytoplasm_Foxo1_Pa1_Pd0_Pe0_pUb1, ktr) = cytoplasm_Foxo1_Pa1_Pd0_Pe0_pUb1 * cytoplasm * ktr
- function_99(ktr, nucleus, nucleus_Foxo1_Pa1_Pd0_Pe0_pUb1) = nucleus_Foxo1_Pa1_Pd0_Pe0_pUb1 * nucleus * ktr
- function_100(ktr, nucleus, nucleus_Foxo1_Pa1_Pd0_Pe0_pUb1) = nucleus_Foxo1_Pa1_Pd0_Pe0_pUb1 * nucleus * ktr
- function_101(dnabound, dnabound_Foxo1_Pa1_Pd0_Pe0_pUb1, ktr) = dnabound_Foxo1_Pa1_Pd0_Pe0_pUb1 * dnabound * ktr
- function_102(cytoplasm, cytoplasm_Foxo1_Pa1_Pd0_Pe1_pUb0, ktr) = cytoplasm_Foxo1_Pa1_Pd0_Pe1_pUb0 * cytoplasm * ktr
- function_103(ktr, nucleus, nucleus_Foxo1_Pa1_Pd0_Pe1_pUb0) = nucleus_Foxo1_Pa1_Pd0_Pe1_pUb0 * nucleus * ktr
- function_104(ktr, nucleus, nucleus_Foxo1_Pa1_Pd0_Pe1_pUb0) = nucleus_Foxo1_Pa1_Pd0_Pe1_pUb0 * nucleus * ktr
- function_105(dnabound, dnabound_Foxo1_Pa1_Pd0_Pe1_pUb0, ktr) = dnabound_Foxo1_Pa1_Pd0_Pe1_pUb0 * dnabound * ktr
- function_106(cytoplasm, cytoplasm_Foxo1_Pa1_Pd0_Pe1_pUb1, ktr) = cytoplasm_Foxo1_Pa1_Pd0_Pe1_pUb1 * cytoplasm * ktr
- function_107(ktr, nucleus, nucleus_Foxo1_Pa1_Pd0_Pe1_pUb1) = nucleus_Foxo1_Pa1_Pd0_Pe1_pUb1 * nucleus * ktr
- function_108(ktr, nucleus, nucleus_Foxo1_Pa1_Pd0_Pe1_pUb1) = nucleus_Foxo1_Pa1_Pd0_Pe1_pUb1 * nucleus * ktr
- function_109(dnabound, dnabound_Foxo1_Pa1_Pd0_Pe1_pUb1, ktr) = dnabound_Foxo1_Pa1_Pd0_Pe1_pUb1 * dnabound * ktr
- function_110(cytoplasm, cytoplasm_Foxo1_Pa1_Pd1_Pe0_pUb0, ktr) = cytoplasm_Foxo1_Pa1_Pd1_Pe0_pUb0 * cytoplasm * ktr
- function_111(ktr, nucleus, nucleus_Foxo1_Pa1_Pd1_Pe0_pUb0) = nucleus_Foxo1_Pa1_Pd1_Pe0_pUb0 * nucleus * ktr
- function_112(ktr, nucleus, nucleus_Foxo1_Pa1_Pd1_Pe0_pUb0) = nucleus_Foxo1_Pa1_Pd1_Pe0_pUb0 * nucleus * ktr
- function_113(dnabound, dnabound_Foxo1_Pa1_Pd1_Pe0_pUb0, ktr) = dnabound_Foxo1_Pa1_Pd1_Pe0_pUb0 * dnabound * ktr
- function_114(cytoplasm, cytoplasm_Foxo1_Pa1_Pd1_Pe0_pUb1, ktr) = cytoplasm_Foxo1_Pa1_Pd1_Pe0_pUb1 * cytoplasm * ktr
- function_115(ktr, nucleus, nucleus_Foxo1_Pa1_Pd1_Pe0_pUb1) = nucleus_Foxo1_Pa1_Pd1_Pe0_pUb1 * nucleus * ktr
- function_116(ktr, nucleus, nucleus_Foxo1_Pa1_Pd1_Pe0_pUb1) = nucleus_Foxo1_Pa1_Pd1_Pe0_pUb1 * nucleus * ktr
- function_117(dnabound, dnabound_Foxo1_Pa1_Pd1_Pe0_pUb1, ktr) = dnabound_Foxo1_Pa1_Pd1_Pe0_pUb1 * dnabound * ktr
- function_118(cytoplasm, cytoplasm_Foxo1_Pa1_Pd1_Pe1_pUb0, ktr) = cytoplasm_Foxo1_Pa1_Pd1_Pe1_pUb0 * cytoplasm * ktr
- function_119(ktr, nucleus, nucleus_Foxo1_Pa1_Pd1_Pe1_pUb0) = nucleus_Foxo1_Pa1_Pd1_Pe1_pUb0 * nucleus * ktr
- function_120(ktr, nucleus, nucleus_Foxo1_Pa1_Pd1_Pe1_pUb0) = nucleus_Foxo1_Pa1_Pd1_Pe1_pUb0 * nucleus * ktr
- function_121(dnabound, dnabound_Foxo1_Pa1_Pd1_Pe1_pUb0, ktr) = dnabound_Foxo1_Pa1_Pd1_Pe1_pUb0 * dnabound * ktr
- function_122(cytoplasm, cytoplasm_Foxo1_Pa1_Pd1_Pe1_pUb1, ktr) = cytoplasm_Foxo1_Pa1_Pd1_Pe1_pUb1 * cytoplasm * ktr
- function_123(ktr, nucleus, nucleus_Foxo1_Pa1_Pd1_Pe1_pUb1) = nucleus_Foxo1_Pa1_Pd1_Pe1_pUb1 * nucleus * ktr
- function_124(ktr, nucleus, nucleus_Foxo1_Pa1_Pd1_Pe1_pUb1) = nucleus_Foxo1_Pa1_Pd1_Pe1_pUb1 * nucleus * ktr
- function_125(dnabound, dnabound_Foxo1_Pa1_Pd1_Pe1_pUb1, ktr) = dnabound_Foxo1_Pa1_Pd1_Pe1_pUb1 * dnabound * ktr
- function_126(Akt_P2, cytoplasm, cytoplasm_Foxo1_Pa0_Pd0_Pe0_pUb0, kkin) = cytoplasm_Foxo1_Pa0_Pd0_Pe0_pUb0 * cytoplasm * Akt_P2 * cytoplasm * kkin / cytoplasm
- function_127(Akt_P2, cytoplasm, kkin, nucleus, nucleus_Foxo1_Pa0_Pd0_Pe0_pUb0) = nucleus_Foxo1_Pa0_Pd0_Pe0_pUb0 * nucleus * Akt_P2 * cytoplasm * kkin / nucleus
- function_128(Akt_P2, cytoplasm, dnabound, dnabound_Foxo1_Pa0_Pd0_Pe0_pUb0, kkin) = dnabound_Foxo1_Pa0_Pd0_Pe0_pUb0 * dnabound * Akt_P2 * cytoplasm * kkin / dnabound
- function_129(Akt_P2, cytoplasm, cytoplasm_Foxo1_Pa0_Pd0_Pe0_pUb1, kkin) = cytoplasm_Foxo1_Pa0_Pd0_Pe0_pUb1 * cytoplasm * Akt_P2 * cytoplasm * kkin / cytoplasm
- function_130(Akt_P2, cytoplasm, kkin, nucleus, nucleus_Foxo1_Pa0_Pd0_Pe0_pUb1) = nucleus_Foxo1_Pa0_Pd0_Pe0_pUb1 * nucleus * Akt_P2 * cytoplasm * kkin / nucleus
- function_131(Akt_P2, cytoplasm, dnabound, dnabound_Foxo1_Pa0_Pd0_Pe0_pUb1, kkin) = dnabound_Foxo1_Pa0_Pd0_Pe0_pUb1 * dnabound * Akt_P2 * cytoplasm * kkin / dnabound
- function_132(Akt_P2, cytoplasm, cytoplasm_Foxo1_Pa0_Pd0_Pe1_pUb0, kkin) = cytoplasm_Foxo1_Pa0_Pd0_Pe1_pUb0 * cytoplasm * Akt_P2 * cytoplasm * kkin / cytoplasm
- function_133(Akt_P2, cytoplasm, kkin, nucleus, nucleus_Foxo1_Pa0_Pd0_Pe1_pUb0) = nucleus_Foxo1_Pa0_Pd0_Pe1_pUb0 * nucleus * Akt_P2 * cytoplasm * kkin / nucleus
- function_134(Akt_P2, cytoplasm, dnabound, dnabound_Foxo1_Pa0_Pd0_Pe1_pUb0, kkin) = dnabound_Foxo1_Pa0_Pd0_Pe1_pUb0 * dnabound * Akt_P2 * cytoplasm * kkin / dnabound
- function_135(Akt_P2, cytoplasm, cytoplasm_Foxo1_Pa0_Pd0_Pe1_pUb1, kkin) = cytoplasm_Foxo1_Pa0_Pd0_Pe1_pUb1 * cytoplasm * Akt_P2 * cytoplasm * kkin / cytoplasm
- function_136(Akt_P2, cytoplasm, kkin, nucleus, nucleus_Foxo1_Pa0_Pd0_Pe1_pUb1) = nucleus_Foxo1_Pa0_Pd0_Pe1_pUb1 * nucleus * Akt_P2 * cytoplasm * kkin / nucleus
- function_137(Akt_P2, cytoplasm, dnabound, dnabound_Foxo1_Pa0_Pd0_Pe1_pUb1, kkin) = dnabound_Foxo1_Pa0_Pd0_Pe1_pUb1 * dnabound * Akt_P2 * cytoplasm * kkin / dnabound
- function_138(Akt_P2, cytoplasm, cytoplasm_Foxo1_Pa0_Pd1_Pe0_pUb0, kkin) = cytoplasm_Foxo1_Pa0_Pd1_Pe0_pUb0 * cytoplasm * Akt_P2 * cytoplasm * kkin / cytoplasm
- function_139(Akt_P2, cytoplasm, kkin, nucleus, nucleus_Foxo1_Pa0_Pd1_Pe0_pUb0) = nucleus_Foxo1_Pa0_Pd1_Pe0_pUb0 * nucleus * Akt_P2 * cytoplasm * kkin / nucleus
- function_140(Akt_P2, cytoplasm, dnabound, dnabound_Foxo1_Pa0_Pd1_Pe0_pUb0, kkin) = dnabound_Foxo1_Pa0_Pd1_Pe0_pUb0 * dnabound * Akt_P2 * cytoplasm * kkin / dnabound
- function_141(Akt_P2, cytoplasm, cytoplasm_Foxo1_Pa0_Pd1_Pe0_pUb1, kkin) = cytoplasm_Foxo1_Pa0_Pd1_Pe0_pUb1 * cytoplasm * Akt_P2 * cytoplasm * kkin / cytoplasm
- function_142(Akt_P2, cytoplasm, kkin, nucleus, nucleus_Foxo1_Pa0_Pd1_Pe0_pUb1) = nucleus_Foxo1_Pa0_Pd1_Pe0_pUb1 * nucleus * Akt_P2 * cytoplasm * kkin / nucleus
- function_143(Akt_P2, cytoplasm, dnabound, dnabound_Foxo1_Pa0_Pd1_Pe0_pUb1, kkin) = dnabound_Foxo1_Pa0_Pd1_Pe0_pUb1 * dnabound * Akt_P2 * cytoplasm * kkin / dnabound
- function_144(Akt_P2, cytoplasm, cytoplasm_Foxo1_Pa0_Pd1_Pe1_pUb0, kkin) = cytoplasm_Foxo1_Pa0_Pd1_Pe1_pUb0 * cytoplasm * Akt_P2 * cytoplasm * kkin / cytoplasm
- function_145(Akt_P2, cytoplasm, kkin, nucleus, nucleus_Foxo1_Pa0_Pd1_Pe1_pUb0) = nucleus_Foxo1_Pa0_Pd1_Pe1_pUb0 * nucleus * Akt_P2 * cytoplasm * kkin / nucleus
- function_146(Akt_P2, cytoplasm, dnabound, dnabound_Foxo1_Pa0_Pd1_Pe1_pUb0, kkin) = dnabound_Foxo1_Pa0_Pd1_Pe1_pUb0 * dnabound * Akt_P2 * cytoplasm * kkin / dnabound
- function_147(Akt_P2, cytoplasm, cytoplasm_Foxo1_Pa0_Pd1_Pe1_pUb1, kkin) = cytoplasm_Foxo1_Pa0_Pd1_Pe1_pUb1 * cytoplasm * Akt_P2 * cytoplasm * kkin / cytoplasm
- function_148(Akt_P2, cytoplasm, kkin, nucleus, nucleus_Foxo1_Pa0_Pd1_Pe1_pUb1) = nucleus_Foxo1_Pa0_Pd1_Pe1_pUb1 * nucleus * Akt_P2 * cytoplasm * kkin / nucleus
- function_149(Akt_P2, cytoplasm, dnabound, dnabound_Foxo1_Pa0_Pd1_Pe1_pUb1, kkin) = dnabound_Foxo1_Pa0_Pd1_Pe1_pUb1 * dnabound * Akt_P2 * cytoplasm * kkin / dnabound
- function_150(SGK, cytoplasm, cytoplasm_Foxo1_Pa0_Pd0_Pe0_pUb0, kkin) = cytoplasm_Foxo1_Pa0_Pd0_Pe0_pUb0 * cytoplasm * SGK * cytoplasm * kkin / cytoplasm
- function_151(SGK, cytoplasm, kkin, nucleus, nucleus_Foxo1_Pa0_Pd0_Pe0_pUb0) = nucleus_Foxo1_Pa0_Pd0_Pe0_pUb0 * nucleus * SGK * cytoplasm * kkin / nucleus
- function_152(SGK, cytoplasm, dnabound, dnabound_Foxo1_Pa0_Pd0_Pe0_pUb0, kkin) = dnabound_Foxo1_Pa0_Pd0_Pe0_pUb0 * dnabound * SGK * cytoplasm * kkin / dnabound
- function_153(SGK, cytoplasm, cytoplasm_Foxo1_Pa0_Pd0_Pe0_pUb1, kkin) = cytoplasm_Foxo1_Pa0_Pd0_Pe0_pUb1 * cytoplasm * SGK * cytoplasm * kkin / cytoplasm
- function_154(SGK, cytoplasm, kkin, nucleus, nucleus_Foxo1_Pa0_Pd0_Pe0_pUb1) = nucleus_Foxo1_Pa0_Pd0_Pe0_pUb1 * nucleus * SGK * cytoplasm * kkin / nucleus
- function_155(SGK, cytoplasm, dnabound, dnabound_Foxo1_Pa0_Pd0_Pe0_pUb1, kkin) = dnabound_Foxo1_Pa0_Pd0_Pe0_pUb1 * dnabound * SGK * cytoplasm * kkin / dnabound
- function_156(SGK, cytoplasm, cytoplasm_Foxo1_Pa0_Pd0_Pe1_pUb0, kkin) = cytoplasm_Foxo1_Pa0_Pd0_Pe1_pUb0 * cytoplasm * SGK * cytoplasm * kkin / cytoplasm
- function_157(SGK, cytoplasm, kkin, nucleus, nucleus_Foxo1_Pa0_Pd0_Pe1_pUb0) = nucleus_Foxo1_Pa0_Pd0_Pe1_pUb0 * nucleus * SGK * cytoplasm * kkin / nucleus
- function_158(SGK, cytoplasm, dnabound, dnabound_Foxo1_Pa0_Pd0_Pe1_pUb0, kkin) = dnabound_Foxo1_Pa0_Pd0_Pe1_pUb0 * dnabound * SGK * cytoplasm * kkin / dnabound
- function_159(SGK, cytoplasm, cytoplasm_Foxo1_Pa0_Pd0_Pe1_pUb1, kkin) = cytoplasm_Foxo1_Pa0_Pd0_Pe1_pUb1 * cytoplasm * SGK * cytoplasm * kkin / cytoplasm
- function_160(SGK, cytoplasm, kkin, nucleus, nucleus_Foxo1_Pa0_Pd0_Pe1_pUb1) = nucleus_Foxo1_Pa0_Pd0_Pe1_pUb1 * nucleus * SGK * cytoplasm * kkin / nucleus
- function_161(SGK, cytoplasm, dnabound, dnabound_Foxo1_Pa0_Pd0_Pe1_pUb1, kkin) = dnabound_Foxo1_Pa0_Pd0_Pe1_pUb1 * dnabound * SGK * cytoplasm * kkin / dnabound
- function_162(SGK, cytoplasm, cytoplasm_Foxo1_Pa0_Pd1_Pe0_pUb0, kkin) = cytoplasm_Foxo1_Pa0_Pd1_Pe0_pUb0 * cytoplasm * SGK * cytoplasm * kkin / cytoplasm
- function_163(SGK, cytoplasm, kkin, nucleus, nucleus_Foxo1_Pa0_Pd1_Pe0_pUb0) = nucleus_Foxo1_Pa0_Pd1_Pe0_pUb0 * nucleus * SGK * cytoplasm * kkin / nucleus
- function_164(SGK, cytoplasm, dnabound, dnabound_Foxo1_Pa0_Pd1_Pe0_pUb0, kkin) = dnabound_Foxo1_Pa0_Pd1_Pe0_pUb0 * dnabound * SGK * cytoplasm * kkin / dnabound
- function_165(SGK, cytoplasm, cytoplasm_Foxo1_Pa0_Pd1_Pe0_pUb1, kkin) = cytoplasm_Foxo1_Pa0_Pd1_Pe0_pUb1 * cytoplasm * SGK * cytoplasm * kkin / cytoplasm
- function_21(PI345P3, PKC, cytoplasm, k12, pip3_basal) = k12 * PKC * cytoplasm * {PI345P3 * cytoplasm - pip3_basal if PI345P3 * cytoplasm > pip3_basal; otherwise 0} / cytoplasm
- function_166(SGK, cytoplasm, kkin, nucleus, nucleus_Foxo1_Pa0_Pd1_Pe0_pUb1) = nucleus_Foxo1_Pa0_Pd1_Pe0_pUb1 * nucleus * SGK * cytoplasm * kkin / nucleus
- function_167(SGK, cytoplasm, dnabound, dnabound_Foxo1_Pa0_Pd1_Pe0_pUb1, kkin) = dnabound_Foxo1_Pa0_Pd1_Pe0_pUb1 * dnabound * SGK * cytoplasm * kkin / dnabound
- function_168(SGK, cytoplasm, cytoplasm_Foxo1_Pa0_Pd1_Pe1_pUb0, kkin) = cytoplasm_Foxo1_Pa0_Pd1_Pe1_pUb0 * cytoplasm * SGK * cytoplasm * kkin / cytoplasm
- function_169(SGK, cytoplasm, kkin, nucleus, nucleus_Foxo1_Pa0_Pd1_Pe1_pUb0) = nucleus_Foxo1_Pa0_Pd1_Pe1_pUb0 * nucleus * SGK * cytoplasm * kkin / nucleus
- function_170(SGK, cytoplasm, dnabound, dnabound_Foxo1_Pa0_Pd1_Pe1_pUb0, kkin) = dnabound_Foxo1_Pa0_Pd1_Pe1_pUb0 * dnabound * SGK * cytoplasm * kkin / dnabound
- function_171(SGK, cytoplasm, cytoplasm_Foxo1_Pa0_Pd1_Pe1_pUb1, kkin) = cytoplasm_Foxo1_Pa0_Pd1_Pe1_pUb1 * cytoplasm * SGK * cytoplasm * kkin / cytoplasm
- function_172(SGK, cytoplasm, kkin, nucleus, nucleus_Foxo1_Pa0_Pd1_Pe1_pUb1) = nucleus_Foxo1_Pa0_Pd1_Pe1_pUb1 * nucleus * SGK * cytoplasm * kkin / nucleus
- function_173(SGK, cytoplasm, dnabound, dnabound_Foxo1_Pa0_Pd1_Pe1_pUb1, kkin) = dnabound_Foxo1_Pa0_Pd1_Pe1_pUb1 * dnabound * SGK * cytoplasm * kkin / dnabound
- function_174(PP2A, cytoplasm, cytoplasm_Foxo1_Pa1_Pd0_Pe0_pUb0, kdephos) = cytoplasm_Foxo1_Pa1_Pd0_Pe0_pUb0 * cytoplasm * PP2A * cytoplasm * kdephos / cytoplasm
- function_175(PP2A, cytoplasm, kdephos, nucleus, nucleus_Foxo1_Pa1_Pd0_Pe0_pUb0) = nucleus_Foxo1_Pa1_Pd0_Pe0_pUb0 * nucleus * PP2A * cytoplasm * kdephos / nucleus
- function_176(PP2A, cytoplasm, dnabound, dnabound_Foxo1_Pa1_Pd0_Pe0_pUb0, kdephos) = dnabound_Foxo1_Pa1_Pd0_Pe0_pUb0 * dnabound * PP2A * cytoplasm * kdephos / dnabound
- function_177(PP2A, cytoplasm, cytoplasm_Foxo1_Pa1_Pd0_Pe0_pUb1, kdephos) = cytoplasm_Foxo1_Pa1_Pd0_Pe0_pUb1 * cytoplasm * PP2A * cytoplasm * kdephos / cytoplasm
- function_178(PP2A, cytoplasm, kdephos, nucleus, nucleus_Foxo1_Pa1_Pd0_Pe0_pUb1) = nucleus_Foxo1_Pa1_Pd0_Pe0_pUb1 * nucleus * PP2A * cytoplasm * kdephos / nucleus
- function_179(PP2A, cytoplasm, dnabound, dnabound_Foxo1_Pa1_Pd0_Pe0_pUb1, kdephos) = dnabound_Foxo1_Pa1_Pd0_Pe0_pUb1 * dnabound * PP2A * cytoplasm * kdephos / dnabound
- function_180(PP2A, cytoplasm, cytoplasm_Foxo1_Pa1_Pd0_Pe1_pUb0, kdephos) = cytoplasm_Foxo1_Pa1_Pd0_Pe1_pUb0 * cytoplasm * PP2A * cytoplasm * kdephos / cytoplasm
- function_181(PP2A, cytoplasm, kdephos, nucleus, nucleus_Foxo1_Pa1_Pd0_Pe1_pUb0) = nucleus_Foxo1_Pa1_Pd0_Pe1_pUb0 * nucleus * PP2A * cytoplasm * kdephos / nucleus
- function_182(PP2A, cytoplasm, dnabound, dnabound_Foxo1_Pa1_Pd0_Pe1_pUb0, kdephos) = dnabound_Foxo1_Pa1_Pd0_Pe1_pUb0 * dnabound * PP2A * cytoplasm * kdephos / dnabound
- function_183(PP2A, cytoplasm, cytoplasm_Foxo1_Pa1_Pd0_Pe1_pUb1, kdephos) = cytoplasm_Foxo1_Pa1_Pd0_Pe1_pUb1 * cytoplasm * PP2A * cytoplasm * kdephos / cytoplasm
- function_184(PP2A, cytoplasm, kdephos, nucleus, nucleus_Foxo1_Pa1_Pd0_Pe1_pUb1) = nucleus_Foxo1_Pa1_Pd0_Pe1_pUb1 * nucleus * PP2A * cytoplasm * kdephos / nucleus
- function_185(PP2A, cytoplasm, dnabound, dnabound_Foxo1_Pa1_Pd0_Pe1_pUb1, kdephos) = dnabound_Foxo1_Pa1_Pd0_Pe1_pUb1 * dnabound * PP2A * cytoplasm * kdephos / dnabound
- function_186(PP2A, cytoplasm, cytoplasm_Foxo1_Pa1_Pd1_Pe0_pUb0, kdephos) = cytoplasm_Foxo1_Pa1_Pd1_Pe0_pUb0 * cytoplasm * PP2A * cytoplasm * kdephos / cytoplasm
- function_187(PP2A, cytoplasm, kdephos, nucleus, nucleus_Foxo1_Pa1_Pd1_Pe0_pUb0) = nucleus_Foxo1_Pa1_Pd1_Pe0_pUb0 * nucleus * PP2A * cytoplasm * kdephos / nucleus
- function_188(PP2A, cytoplasm, dnabound, dnabound_Foxo1_Pa1_Pd1_Pe0_pUb0, kdephos) = dnabound_Foxo1_Pa1_Pd1_Pe0_pUb0 * dnabound * PP2A * cytoplasm * kdephos / dnabound
- function_189(PP2A, cytoplasm, cytoplasm_Foxo1_Pa1_Pd1_Pe0_pUb1, kdephos) = cytoplasm_Foxo1_Pa1_Pd1_Pe0_pUb1 * cytoplasm * PP2A * cytoplasm * kdephos / cytoplasm
- function_190(PP2A, cytoplasm, kdephos, nucleus, nucleus_Foxo1_Pa1_Pd1_Pe0_pUb1) = nucleus_Foxo1_Pa1_Pd1_Pe0_pUb1 * nucleus * PP2A * cytoplasm * kdephos / nucleus
- function_191(PP2A, cytoplasm, dnabound, dnabound_Foxo1_Pa1_Pd1_Pe0_pUb1, kdephos) = dnabound_Foxo1_Pa1_Pd1_Pe0_pUb1 * dnabound * PP2A * cytoplasm * kdephos / dnabound
- function_192(PP2A, cytoplasm, cytoplasm_Foxo1_Pa1_Pd1_Pe1_pUb0, kdephos) = cytoplasm_Foxo1_Pa1_Pd1_Pe1_pUb0 * cytoplasm * PP2A * cytoplasm * kdephos / cytoplasm
- function_193(PP2A, cytoplasm, kdephos, nucleus, nucleus_Foxo1_Pa1_Pd1_Pe1_pUb0) = nucleus_Foxo1_Pa1_Pd1_Pe1_pUb0 * nucleus * PP2A * cytoplasm * kdephos / nucleus
- function_194(PP2A, cytoplasm, dnabound, dnabound_Foxo1_Pa1_Pd1_Pe1_pUb0, kdephos) = dnabound_Foxo1_Pa1_Pd1_Pe1_pUb0 * dnabound * PP2A * cytoplasm * kdephos / dnabound
- function_195(PP2A, cytoplasm, cytoplasm_Foxo1_Pa1_Pd1_Pe1_pUb1, kdephos) = cytoplasm_Foxo1_Pa1_Pd1_Pe1_pUb1 * cytoplasm * PP2A * cytoplasm * kdephos / cytoplasm
- function_196(PP2A, cytoplasm, kdephos, nucleus, nucleus_Foxo1_Pa1_Pd1_Pe1_pUb1) = nucleus_Foxo1_Pa1_Pd1_Pe1_pUb1 * nucleus * PP2A * cytoplasm * kdephos / nucleus
- function_197(PP2A, cytoplasm, dnabound, dnabound_Foxo1_Pa1_Pd1_Pe1_pUb1, kdephos) = dnabound_Foxo1_Pa1_Pd1_Pe1_pUb1 * dnabound * PP2A * cytoplasm * kdephos / dnabound
- function_198(IKK_P, by_ikk_phos_factor, cytoplasm, cytoplasm_Foxo1_Pa0_Pd0_Pe0_pUb0, kkin) = cytoplasm_Foxo1_Pa0_Pd0_Pe0_pUb0 * cytoplasm * IKK_P * cytoplasm * by_ikk_phos_factor * kkin / cytoplasm
- function_199(IKK_P, by_ikk_phos_factor, cytoplasm, kkin, nucleus, nucleus_Foxo1_Pa0_Pd0_Pe0_pUb0) = nucleus_Foxo1_Pa0_Pd0_Pe0_pUb0 * nucleus * IKK_P * cytoplasm * by_ikk_phos_factor * kkin / nucleus
- function_200(IKK_P, by_ikk_phos_factor, cytoplasm, dnabound, dnabound_Foxo1_Pa0_Pd0_Pe0_pUb0, kkin) = dnabound_Foxo1_Pa0_Pd0_Pe0_pUb0 * dnabound * IKK_P * cytoplasm * by_ikk_phos_factor * kkin / dnabound
- function_201(IKK_P, by_ikk_phos_factor, cytoplasm, cytoplasm_Foxo1_Pa0_Pd0_Pe0_pUb1, kkin) = cytoplasm_Foxo1_Pa0_Pd0_Pe0_pUb1 * cytoplasm * IKK_P * cytoplasm * by_ikk_phos_factor * kkin / cytoplasm
- function_202(IKK_P, by_ikk_phos_factor, cytoplasm, kkin, nucleus, nucleus_Foxo1_Pa0_Pd0_Pe0_pUb1) = nucleus_Foxo1_Pa0_Pd0_Pe0_pUb1 * nucleus * IKK_P * cytoplasm * by_ikk_phos_factor * kkin / nucleus
- function_203(IKK_P, by_ikk_phos_factor, cytoplasm, dnabound, dnabound_Foxo1_Pa0_Pd0_Pe0_pUb1, kkin) = dnabound_Foxo1_Pa0_Pd0_Pe0_pUb1 * dnabound * IKK_P * cytoplasm * by_ikk_phos_factor * kkin / dnabound
- function_204(IKK_P, by_ikk_phos_factor, cytoplasm, cytoplasm_Foxo1_Pa0_Pd0_Pe1_pUb0, kkin) = cytoplasm_Foxo1_Pa0_Pd0_Pe1_pUb0 * cytoplasm * IKK_P * cytoplasm * by_ikk_phos_factor * kkin / cytoplasm
- function_205(IKK_P, by_ikk_phos_factor, cytoplasm, kkin, nucleus, nucleus_Foxo1_Pa0_Pd0_Pe1_pUb0) = nucleus_Foxo1_Pa0_Pd0_Pe1_pUb0 * nucleus * IKK_P * cytoplasm * by_ikk_phos_factor * kkin / nucleus
- function_206(IKK_P, by_ikk_phos_factor, cytoplasm, dnabound, dnabound_Foxo1_Pa0_Pd0_Pe1_pUb0, kkin) = dnabound_Foxo1_Pa0_Pd0_Pe1_pUb0 * dnabound * IKK_P * cytoplasm * by_ikk_phos_factor * kkin / dnabound
- function_207(IKK_P, by_ikk_phos_factor, cytoplasm, cytoplasm_Foxo1_Pa0_Pd0_Pe1_pUb1, kkin) = cytoplasm_Foxo1_Pa0_Pd0_Pe1_pUb1 * cytoplasm * IKK_P * cytoplasm * by_ikk_phos_factor * kkin / cytoplasm
- function_208(IKK_P, by_ikk_phos_factor, cytoplasm, kkin, nucleus, nucleus_Foxo1_Pa0_Pd0_Pe1_pUb1) = nucleus_Foxo1_Pa0_Pd0_Pe1_pUb1 * nucleus * IKK_P * cytoplasm * by_ikk_phos_factor * kkin / nucleus
- function_209(IKK_P, by_ikk_phos_factor, cytoplasm, dnabound, dnabound_Foxo1_Pa0_Pd0_Pe1_pUb1, kkin) = dnabound_Foxo1_Pa0_Pd0_Pe1_pUb1 * dnabound * IKK_P * cytoplasm * by_ikk_phos_factor * kkin / dnabound
- function_210(PP2A, cytoplasm, cytoplasm_Foxo1_Pa0_Pd1_Pe0_pUb0, kdephos) = cytoplasm_Foxo1_Pa0_Pd1_Pe0_pUb0 * cytoplasm * PP2A * cytoplasm * kdephos / cytoplasm
- function_211(PP2A, cytoplasm, kdephos, nucleus, nucleus_Foxo1_Pa0_Pd1_Pe0_pUb0) = nucleus_Foxo1_Pa0_Pd1_Pe0_pUb0 * nucleus * PP2A * cytoplasm * kdephos / nucleus
- function_212(PP2A, cytoplasm, dnabound, dnabound_Foxo1_Pa0_Pd1_Pe0_pUb0, kdephos) = dnabound_Foxo1_Pa0_Pd1_Pe0_pUb0 * dnabound * PP2A * cytoplasm * kdephos / dnabound
- function_213(PP2A, cytoplasm, cytoplasm_Foxo1_Pa0_Pd1_Pe0_pUb1, kdephos) = cytoplasm_Foxo1_Pa0_Pd1_Pe0_pUb1 * cytoplasm * PP2A * cytoplasm * kdephos / cytoplasm
- function_214(PP2A, cytoplasm, kdephos, nucleus, nucleus_Foxo1_Pa0_Pd1_Pe0_pUb1) = nucleus_Foxo1_Pa0_Pd1_Pe0_pUb1 * nucleus * PP2A * cytoplasm * kdephos / nucleus
- function_215(PP2A, cytoplasm, dnabound, dnabound_Foxo1_Pa0_Pd1_Pe0_pUb1, kdephos) = dnabound_Foxo1_Pa0_Pd1_Pe0_pUb1 * dnabound * PP2A * cytoplasm * kdephos / dnabound
- function_216(PP2A, cytoplasm, cytoplasm_Foxo1_Pa0_Pd1_Pe1_pUb0, kdephos) = cytoplasm_Foxo1_Pa0_Pd1_Pe1_pUb0 * cytoplasm * PP2A * cytoplasm * kdephos / cytoplasm
- function_217(PP2A, cytoplasm, kdephos, nucleus, nucleus_Foxo1_Pa0_Pd1_Pe1_pUb0) = nucleus_Foxo1_Pa0_Pd1_Pe1_pUb0 * nucleus * PP2A * cytoplasm * kdephos / nucleus
- function_218(PP2A, cytoplasm, dnabound, dnabound_Foxo1_Pa0_Pd1_Pe1_pUb0, kdephos) = dnabound_Foxo1_Pa0_Pd1_Pe1_pUb0 * dnabound * PP2A * cytoplasm * kdephos / dnabound
- function_219(PP2A, cytoplasm, cytoplasm_Foxo1_Pa0_Pd1_Pe1_pUb1, kdephos) = cytoplasm_Foxo1_Pa0_Pd1_Pe1_pUb1 * cytoplasm * PP2A * cytoplasm * kdephos / cytoplasm
- function_220(PP2A, cytoplasm, kdephos, nucleus, nucleus_Foxo1_Pa0_Pd1_Pe1_pUb1) = nucleus_Foxo1_Pa0_Pd1_Pe1_pUb1 * nucleus * PP2A * cytoplasm * kdephos / nucleus
- function_221(PP2A, cytoplasm, dnabound, dnabound_Foxo1_Pa0_Pd1_Pe1_pUb1, kdephos) = dnabound_Foxo1_Pa0_Pd1_Pe1_pUb1 * dnabound * PP2A * cytoplasm * kdephos / dnabound
- function_222(IKK_P, by_ikk_phos_factor, cytoplasm, cytoplasm_Foxo1_Pa1_Pd0_Pe0_pUb0, kkin) = cytoplasm_Foxo1_Pa1_Pd0_Pe0_pUb0 * cytoplasm * IKK_P * cytoplasm * by_ikk_phos_factor * kkin / cytoplasm
- function_223(IKK_P, by_ikk_phos_factor, cytoplasm, kkin, nucleus, nucleus_Foxo1_Pa1_Pd0_Pe0_pUb0) = nucleus_Foxo1_Pa1_Pd0_Pe0_pUb0 * nucleus * IKK_P * cytoplasm * by_ikk_phos_factor * kkin / nucleus
- function_224(IKK_P, by_ikk_phos_factor, cytoplasm, dnabound, dnabound_Foxo1_Pa1_Pd0_Pe0_pUb0, kkin) = dnabound_Foxo1_Pa1_Pd0_Pe0_pUb0 * dnabound * IKK_P * cytoplasm * by_ikk_phos_factor * kkin / dnabound
- function_225(IKK_P, by_ikk_phos_factor, cytoplasm, cytoplasm_Foxo1_Pa1_Pd0_Pe0_pUb1, kkin) = cytoplasm_Foxo1_Pa1_Pd0_Pe0_pUb1 * cytoplasm * IKK_P * cytoplasm * by_ikk_phos_factor * kkin / cytoplasm
- function_226(IKK_P, by_ikk_phos_factor, cytoplasm, kkin, nucleus, nucleus_Foxo1_Pa1_Pd0_Pe0_pUb1) = nucleus_Foxo1_Pa1_Pd0_Pe0_pUb1 * nucleus * IKK_P * cytoplasm * by_ikk_phos_factor * kkin / nucleus
- function_227(IKK_P, by_ikk_phos_factor, cytoplasm, dnabound, dnabound_Foxo1_Pa1_Pd0_Pe0_pUb1, kkin) = dnabound_Foxo1_Pa1_Pd0_Pe0_pUb1 * dnabound * IKK_P * cytoplasm * by_ikk_phos_factor * kkin / dnabound
- function_228(IKK_P, by_ikk_phos_factor, cytoplasm, cytoplasm_Foxo1_Pa1_Pd0_Pe1_pUb0, kkin) = cytoplasm_Foxo1_Pa1_Pd0_Pe1_pUb0 * cytoplasm * IKK_P * cytoplasm * by_ikk_phos_factor * kkin / cytoplasm
- function_229(IKK_P, by_ikk_phos_factor, cytoplasm, kkin, nucleus, nucleus_Foxo1_Pa1_Pd0_Pe1_pUb0) = nucleus_Foxo1_Pa1_Pd0_Pe1_pUb0 * nucleus * IKK_P * cytoplasm * by_ikk_phos_factor * kkin / nucleus
- function_230(IKK_P, by_ikk_phos_factor, cytoplasm, dnabound, dnabound_Foxo1_Pa1_Pd0_Pe1_pUb0, kkin) = dnabound_Foxo1_Pa1_Pd0_Pe1_pUb0 * dnabound * IKK_P * cytoplasm * by_ikk_phos_factor * kkin / dnabound
- function_231(IKK_P, by_ikk_phos_factor, cytoplasm, cytoplasm_Foxo1_Pa1_Pd0_Pe1_pUb1, kkin) = cytoplasm_Foxo1_Pa1_Pd0_Pe1_pUb1 * cytoplasm * IKK_P * cytoplasm * by_ikk_phos_factor * kkin / cytoplasm
- function_232(IKK_P, by_ikk_phos_factor, cytoplasm, kkin, nucleus, nucleus_Foxo1_Pa1_Pd0_Pe1_pUb1) = nucleus_Foxo1_Pa1_Pd0_Pe1_pUb1 * nucleus * IKK_P * cytoplasm * by_ikk_phos_factor * kkin / nucleus